Automatic matches of the figure's words to Homo sapiens gene names (unchecked): HRG, CXCR4, ERBB2, ERBB3, RAC1

Caption: Interplay between ErbB3 and CXCR4 for the activation of Rac1 and breast cancer cell motility. ErbB3 stimulation with HRG activates the P-Rex1/Rac1 pathway through CXCR4-independent and CXCR4-dependent mechanisms.
Paper: Heregulin/ErbB3 Signaling Enhances CXCR4-Driven Rac1 Activation and Breast Cancer Cell Motility via Hypoxia-Inducible Factor 1α. Cynthia Lopez-Haber, et al. Mol Cell Biol. 2016 Aug 1;36(15):2011-2026. PMC4946436, F8
Pathway figure: Interplay between ErbB3 and CXCR4 for the activation of Rac1 and breast cancer cell motility
